EPS8L3 (EPS8 signaling adaptor L3)
Homo sapiens, UbiBrowser, known E3 ligase substrates

E3 family: Other

Substrates (1):
- SNAI2 (snail family transcriptional repressor 2): We performed a dual-luciferase-based, genome-wide E3 ligase siRNA library screen and identified ASB13 as an E3 ubiquitin ligase that targets SNAI2 for ubiquitination and degradation; PMID 32943576
